Relations of Homo sapiens ASB16-AS1 in Comparative Toxicogenomics Database, through Pathway Commons

ASB16-AS1 is affected by N,N-diethyl-m-toluamide [PMID 28991164]; acrylamide [PMID 32763439]; cadmium atom [PMID 35301059]; cisplatin [PMID 27392435]; cyclosporin A [PMID 20106945]; dicrotophos [PMID 28302478]; doxorubicin [PMID 29803840]; fipronil [PMID 28991164]; paracetamol [PMID 22230336]; quercetin [PMID 21632981].